Possible Mus musculus genes, matched automatically to the figure's text: dm, Ace2, Ace

Caption: Schematic Representation to show the renin angiotensin system in diabetes and the interaction of the SARS-CoV 2 with the ACE-2. 1. The SARS-CoV 2 interacts with the ACE-2 through the spike proteins after priming by tissue serene proteases. It uses the ACE-2 protein to enter the alveolar cells in the lungs. 2. The renin angiotensin system consists of renin which catalyzes the conversion of angiotensinogen to angiotensin 1 (Ang 1). The subsequent axis depends on the balance between the Angiotensin converting enzyme (ACE) and ACE-2. ACE converts Ang 1 to Ang II and this acts in the angiotensin receptor (AT 1 R), whereas ACE-2 converts it to Ang-(1–7), which acts on the Mas receptor. 3. In the respiratory system activation of ACE leads to a proinflammatory, pro-fibrotic , pro-hyperresponsiveness response in the respiratory system, whereas ACE-2-Ang-(1–7)-Mas induces a protective mechanism of anti-inflammatory, anti-fibrotic and anti-hyperresponsiveness. A lower ACE-2 will put these individuals at higher risk of respiratory distress. 4. In hypertension, diabetes, and CVD, the ACE related pathway is activated with downregulation of the ACE-2 pathway. These results in the multi-organ complications seen in metabolic diseases with endothelial dysfunction promoting atherosclerosis, increased cardiac fibrosis and LV remodeling, diabetic nephropathy, hyperactivity of adrenal gland, and it decreases insulin release and increases insulin resistance. 5. Infection with COVID-19 may exacerbate the ACE-2 deficiency in these patients in all organs and maybe responsible for the multiorgan failure.
Paper: The ACE-2 in COVID-19: Foe or Friend?. Rinkoo Dalan, et al. Horm Metab Res. 2020 May;52(5):257-263. PMC7339082, F1
Pathway figure: Schematic Representation to show the renin angiotensin system in diabetes and the interaction of the SARS-CoV 2 with the ACE-2
